Left side:
- 1,2-dioctanoyl-sn-glycero-3-phosphate [1,2-dioctanoyl-sn-glycero-3-phosphate(2−)]: CHEBI:78229; formula C19H35O8P, charge -2; SMILES CCCCCCCC(=O)OC[C@H](COP(=O)([O-])[O-])OC(=O)CCCCCCC
- H2O [water]: CHEBI:15377; formula H2O, charge 0; SMILES O
Right side:
- 1,2-dioctanoyl-sn-glycerol: CHEBI:76979; formula C19H36O5, charge 0; SMILES CCCCCCCC(=O)OC[C@H](CO)OC(=O)CCCCCCC
- phosphate [hydrogenphosphate]: CHEBI:43474; formula HO4P, charge -2; SMILES O=P([O-])([O-])O
Reaction SMILES (left to right): CCCCCCCC(=O)OC[C@H](COP(=O)([O-])[O-])OC(=O)CCCCCCC.[H]O[H]>>CCCCCCCC(=O)OC[C@H](CO)OC(=O)CCCCCCC.O=P([O-])([O-])O
Status: approved, chemically balanced.

Enzymes curated in Swiss-Prot (5 proteins, 3 organisms):
- Homo sapiens (Human): PLPP4, Phospholipid phosphatase 4 (Q5VZY2; physiological direction left-to-right; experimental; PMID:17590538); PLPP5, Phospholipid phosphatase 5 (Q8NEB5; physiological direction left-to-right; experimental; PMID:17590538)
- Mus musculus (Mouse): Plpp4, Phospholipid phosphatase 4 (Q0VBU9; physiological direction left-to-right; by similarity); Plpp5, Phospholipid phosphatase 5 (Q3UMZ3; physiological direction left-to-right; by similarity)
- Xenopus laevis (African clawed frog): plpp5, Phospholipid phosphatase 5 (Q6GQ62; physiological direction left-to-right; by similarity)

Literature: PMID:17590538

These participants make up RHEA:42860: 1,2-dioctanoyl-sn-glycero-3-phosphate + H2O = 1,2-dioctanoyl-sn-glycerol + phosphate
Gene Ontology function: GO:0008195 phosphatidate phosphatase activity
Specific form of: a 1,2-diacyl-sn-glycero-3-phosphate + H2O = a 1,2-diacyl-sn-glycerol + phosphate (RHEA:27429)
